4-Bromophenol (cpd10152) in ModelSEED biochemistry

formula C6H5BrO, charge 0, mass 173.0; SMILES Oc1ccc(Br)cc1; InChIKey GZFGOTFRPZRKDS-UHFFFAOYSA-N

KEGG C14453; MetaCyc CPD-18749

Consumed in:
- 4-Bromophenol => Bromobenzene-3,4-oxide (rxn04876)
- NADPH + O2 + H+ + 4-Bromophenol => H2O + NADP + 4-Bromophenol-2,3-epoxide (rxn04878, EC 1.14.14.1)
- 4-Bromophenol + 2-pyrone-6-carboxylate => (2Z,4E)-2-hydroxy-6-oxo-(4-bromophenoxy)-hexa-2,4-dienoate (rxn48015)